Maleckar2008 (CellML model, repository Chicken-Bones/qutemu)

Publication: PMID 19186188

This CellML model is known to run in PCEnv and COR to recreate the published results. The units have been checked and are consistent.

Component membrane
  values: V = -74.032 millivolt, R = 8314 millijoule per mole kelvin, T = 306.15 kelvin, F = 96487 coulomb per mole, Cm = 0.05 nanoF, stim_offset = 0.1 second, stim_period = 0.5 second, stim_duration = 0.001 second, stim_amplitude = -310 picoA
  past = floor(time / stim_period) * stim_period
  i_Stim = {stim_amplitude if time - past >= stim_offset and time - past <= stim_offset + stim_duration; otherwise 0}
  I = i_Na + i_Ca_L + i_t + i_Kur + i_K1 + i_Kr + i_Ks + i_B_Na + i_B_Ca + i_NaK + i_CaP + i_NaCa + i_KACh + i_Stim
  d(V)/dtime = (-I) / Cm
  Q_tot = 0.05 * V
Component sodium_current
  values: P_Na = 0.0018 nanolitre per second, ScaleFactorGna = 1
  i_Na = ScaleFactorGna * P_Na * m * m * m * (0.9 * h1 + 0.1 * h2) * Na_c * V * F * F / (R * T) * (exp((V - E_Na) * F / (R * T)) - 1) / (exp(V * F / (R * T)) - 1)
  E_Na = R * T / F * ln(Na_c / Na_i)
Component sodium_current_m_gate
  values: m = 0.003289
  d(m)/dtime = (m_infinity - m) / tau_m
  m_factor = (V + 25.57) / 28.8
  m_infinity = 1 / (1 + exp((V + 27.12) / (-8.21)))
  tau_m = 4.2e-05 * exp((-m_factor) * m_factor) + 2.4e-05
Component sodium_current_h1_gate
  values: h1 = 0.877202
  d(h1)/dtime = (h_infinity - h1) / tau_h1
  h_infinity = 1 / (1 + exp((V + 63.6) / 5.3))
  h_factor = 1 / (1 + exp((V + 35.1) / 3.2))
  tau_h1 = 0.03 * h_factor + 0.0003
Component sodium_current_h2_gate
  values: h2 = 0.873881
  d(h2)/dtime = (h_infinity - h2) / tau_h2
  tau_h2 = 0.12 * h_factor + 0.003
Component L_type_Ca_channel
  values: g_Ca_L = 6.75 nanoS, ScaleFactorGCaL = 0.3, E_Ca_app = 60 millivolt, k_Ca = 0.025 millimolar
  i_Ca_L = ScaleFactorGCaL * g_Ca_L * d_L * (f_Ca * f_L1 + (1 - f_Ca) * f_L2) * (V - E_Ca_app)
  f_Ca = Ca_d / (Ca_d + k_Ca)
Component L_type_Ca_channel_d_L_gate
  values: d_L = 1.4e-05
  d(d_L)/dtime = (d_L_infinity - d_L) / tau_d_L
  d_L_infinity = 1 / (1 + exp((V + 9) / (-5.8)))
  d_L_factor = (V + 35) / 30
  tau_d_L = 0.0027 * exp((-d_L_factor) * d_L_factor) + 0.002
Component L_type_Ca_channel_f_L1_gate
  values: f_L1 = 0.998597
  d(f_L1)/dtime = (f_L_infinity - f_L1) / tau_f_L1
  f_L_infinity = 1 / (1 + exp((V + 27.4) / 7.1))
  f_L_factor = V + 40
  tau_f_L1 = 0.161 * exp((-f_L_factor) * f_L_factor / 14.4 / 14.4) + 0.01
Component L_type_Ca_channel_f_L2_gate
  values: f_L2 = 0.998586
  d(f_L2)/dtime = (f_L_infinity - f_L2) / tau_f_L2
  tau_f_L2 = 1.3323 * exp((-f_L_factor) * f_L_factor / 14.2 / 14.2) + 0.0626
Component Ca_independent_transient_outward_K_current
  values: g_t = 8.25 nanoS, ScaleFactorIto = 0.3
  i_t = ScaleFactorIto * g_t * r * s * (V - E_K)
  E_K = R * T / F * ln(K_c / K_i)
Component Ca_independent_transient_outward_K_current_r_gate
  values: r = 0.001089
  d(r)/dtime = (r_infinity - r) / tau_r
  r_infinity = 1 / (1 + exp((V - 1) / (-11)))
  tau_r = 0.0035 * exp((-V) * V / 30 / 30) + 0.0015
Component Ca_independent_transient_outward_K_current_s_gate
  values: s = 0.948597
  d(s)/dtime = (s_infinity - s) / tau_s
  s_infinity = 1 / (1 + exp((V + 40.5) / 11.5))
  s_factor = (V + 52.45) / 15.8827
  tau_s = 0.025635 * exp((-s_factor) * s_factor) + 0.01414
Component ultra_rapid_K_current
  values: g_kur = 2.25 nanoS, ScaleFactorGKur = 0.5
  i_Kur = ScaleFactorGKur * g_kur * a_ur * i_ur * (V - E_K)
Component ultra_rapid_K_current_aur_gate
  values: a_ur = 0.000367
  d(a_ur)/dtime = (a_ur_infinity - a_ur) / tau_a_ur
  a_ur_infinity = 1 / (1 + exp((-(V + 6)) / 8.6))
  tau_a_ur = 0.009 / (1 + exp((V + 5) / 12)) + 0.0005
Component ultra_rapid_K_current_iur_gate
  values: i_ur = 0.96729
  d(i_ur)/dtime = (i_ur_infinity - i_ur) / tau_i_ur
  i_ur_infinity = 1 / (1 + exp((V + 7.5) / 10))
  tau_i_ur = 0.59 / (1 + exp((V + 60) / 10)) + 3.05
Component inward_rectifier
  values: g_K1 = 3.1 nanoS, ScaleFactorGK1 = 2
  i_K1 = ScaleFactorGK1 * g_K1 * (K_c / 1)^0.4457 * (V - E_K) / (1 + exp(1.5 * (V - E_K + 3.6) * F / (R * T)))
Component delayed_rectifier_K_currents
  values: g_Ks = 1 nanoS, ScaleFactorGks = 2, g_Kr = 0.5 nanoS, ScaleFactorGkr = 1
  factorAZD = (1 - 1 / (1 + exp((-(AZD - 0.6)) / 0.12))) / 0.9933
  i_Ks = ScaleFactorGks * g_Ks * n * (V - E_K)
  i_Kr = ScaleFactorGkr * g_Kr * factorAZD * pa * pip * (V - E_K)
Component delayed_rectifier_K_currents_n_gate
  values: n = 0.004374
  d(n)/dtime = (n_infinity - n) / tau_n
  n_infinity = 1 / (1 + exp((V - 19.9) / (-12.7)))
  n_factor = (V - 20) / 20
  tau_n = 0.7 + 0.4 * exp((-n_factor) * n_factor)
Component delayed_rectifier_K_currents_pa_gate
  values: pa = 5.3e-05, AZD = 0
  d(pa)/dtime = (p_a_infinity - pa) / tau_pa
  p_a_infinity = 1 / (1 + exp((V + 15 + 10 * AZD) / (-6)))
  pa_factor = (V + 20.1376) / 22.1996
  tau_pa = 0.03118 + 0.21718 * exp((-pa_factor) * pa_factor)
Component delayed_rectifier_K_currents_pi_gate
  pip = 1 / (1 + exp((V + 55) / 24))
Component background_currents
  values: g_B_Na = 0.060599 nanoS, g_B_Ca = 0.078681 nanoS
  i_B_Na = g_B_Na * (V - E_Na)
  i_B_Ca = g_B_Ca * (V - E_Ca)
  E_Ca = R * T / (2 * F) * ln(Ca_c / Ca_i)
Component sodium_potassium_pump
  values: K_NaK_K = 1 millimolar, i_NaK_max = 68.55 picoA, ScaleFactorGNaK = 1, pow_K_NaK_Na_15 = 36.4829 millimolar15
  pow_Na_i_15 = Na_i^1.5
  i_NaK = ScaleFactorGNaK * i_NaK_max * K_c / (K_c + K_NaK_K) * pow_Na_i_15 / (pow_Na_i_15 + pow_K_NaK_Na_15) * (V + 150) / (V + 200)
Component sarcolemmal_calcium_pump_current
  values: i_CaP_max = 4 picoA, k_CaP = 0.0002 millimolar
  i_CaP = i_CaP_max * Ca_i / (Ca_i + k_CaP)
Component Na_Ca_ion_exchanger_current
  values: ScaleFactorGNaCa = 1.4, K_NaCa = 0.0374842 picoA per millimolar 4, d_NaCa = 0.0003 per millimolar 4, gamma_Na = 0.45
  i_NaCa = ScaleFactorGNaCa * K_NaCa * (Na_i * Na_i * Na_i * Ca_c * exp(F * V * gamma_Na / (R * T)) - Na_c * Na_c * Na_c * Ca_i * exp((gamma_Na - 1) * V * F / (R * T))) / (1 + d_NaCa * (Na_c * Na_c * Na_c * Ca_i + Na_i * Na_i * Na_i * Ca_c))
Component ACh_dependent_K_current
  values: ACh = 1e-24 millimolar
  i_KACh = 10000 / (1 + 9.13652 * 1^0.477811 / ACh^0.477811) * (0.0517 + 0.4516 / (1 + exp((V + 59.53) / 17.18))) * (V - E_K) * Cm
Component intracellular_ion_concentrations
  values: Na_i = 8.51677 millimolar, Ca_i = 6.75e-05 millimolar, K_i = 129.486 millimolar, Ca_d = 7.1e-05 millimolar, phi_Na_en = 0 picoA, Vol_i = 0.005884 nanolitre, Vol_d = 0.00011768 nanolitre, tau_di = 0.01 second
  d(K_i)/dtime = (-(i_t + i_Kur + i_K1 + i_Ks + i_Kr + i_KACh - 2 * i_NaK + i_Stim)) / (Vol_i * F)
  d(Na_i)/dtime = (-(i_Na + i_B_Na + 3 * i_NaCa + 3 * i_NaK + phi_Na_en)) / (Vol_i * F)
  d(Ca_i)/dtime = (-(i_B_Ca + i_CaP + i_up - (i_di + i_rel + 2 * i_NaCa))) / (2 * Vol_i * F) - 1 * J_O
  d(Ca_d)/dtime = (-(i_Ca_L + i_di)) / (2 * Vol_d * F)
  i_di = (Ca_d - Ca_i) * 2 * Vol_d * F / tau_di
Component intracellular_Ca_buffering
  values: O_C = 0.026766, O_TC = 0.012922, O_TMgC = 0.190369, O_TMgMg = 0.714463, O = 1.38222, Mg_i = 2.5 millimolar
  J_O_C = 200000 * Ca_i * (1 - O_C) - 476 * O_C
  J_O_TC = 78400 * Ca_i * (1 - O_TC) - 392 * O_TC
  J_O_TMgC = 200000 * Ca_i * (1 - O_TMgC - O_TMgMg) - 6.6 * O_TMgC
  J_O_TMgMg = 2000 * Mg_i * (1 - O_TMgC - O_TMgMg) - 666 * O_TMgMg
  d(O_C)/dtime = J_O_C
  d(O_TC)/dtime = J_O_TC
  d(O_TMgC)/dtime = J_O_TMgC
  d(O_TMgMg)/dtime = J_O_TMgMg
  J_O = 0.08 * J_O_TC + 0.16 * J_O_TMgC + 0.045 * J_O_C
  d(O)/dtime = J_O
Component cleft_space_ion_concentrations
  values: Na_c = 130.022 millimolar, Ca_c = 1.81577 millimolar, K_c = 5.56022 millimolar, Vol_c = 0.000800224 nanolitre, tau_Na = 14.3 second, tau_K = 10 second, tau_Ca = 24.7 second, Na_b = 130 millimolar, Ca_b = 1.8 millimolar, K_b = 5.4 millimolar
  d(Ca_c)/dtime = (Ca_b - Ca_c) / tau_Ca + (i_Ca_L + i_B_Ca + i_CaP - 2 * i_NaCa) / (2 * Vol_c * F)
  d(K_c)/dtime = (K_b - K_c) / tau_K + (i_t + i_Kur + i_K1 + i_Ks + i_Kr - 2 * i_NaK) / (Vol_c * F)
  d(Na_c)/dtime = (Na_b - Na_c) / tau_Na + (i_Na + i_B_Na + 3 * i_NaCa + 3 * i_NaK + phi_Na_en) / (Vol_c * F)
Component Ca_handling_by_the_SR
  values: I_up_max = 2800 picoA, k_cyca = 0.0003 millimolar, k_srca = 0.5 millimolar, k_xcs = 0.4, alpha_rel = 200000 picoA per millimolar, Ca_rel = 0.632613 millimolar, Ca_up = 0.649195 millimolar, Vol_up = 0.0003969 nanolitre, Vol_rel = 4.41e-05 nanolitre, r_recov = 0.815 per second, O_Calse = 0.431547, F1 = 0.470055, F2 = 0.002814, tau_tr = 0.01 second, k_rel_i = 0.0003 millimolar, k_rel_d = 0.003 millimolar
  r_Ca_d_term = Ca_d / (Ca_d + k_rel_d)
  r_Ca_i_term = Ca_i / (Ca_i + k_rel_i)
  r_Ca_d_factor = r_Ca_d_term * r_Ca_d_term * r_Ca_d_term * r_Ca_d_term
  r_Ca_i_factor = r_Ca_i_term * r_Ca_i_term * r_Ca_i_term * r_Ca_i_term
  r_act = 203.8 * (r_Ca_i_factor + r_Ca_d_factor)
  r_inact = 33.96 + 339.6 * r_Ca_i_factor
  d(F1)/dtime = r_recov * (1 - F1 - F2) - r_act * F1
  d(F2)/dtime = r_act * F1 - r_inact * F2
  i_rel_f2 = F2 / (F2 + 0.25)
  i_rel_factor = i_rel_f2 * i_rel_f2
  i_rel = alpha_rel * i_rel_factor * (Ca_rel - Ca_i)
  i_up = I_up_max * (Ca_i / k_cyca - k_xcs * k_xcs * Ca_up / k_srca) / ((Ca_i + k_cyca) / k_cyca + k_xcs * (Ca_up + k_srca) / k_srca)
  i_tr = (Ca_up - Ca_rel) * 2 * Vol_rel * F / tau_tr
  J_O_Calse = 480 * Ca_rel * (1 - O_Calse) - 400 * O_Calse
  d(O_Calse)/dtime = J_O_Calse
  d(Ca_up)/dtime = (i_up - i_tr) / (2 * Vol_up * F)
  d(Ca_rel)/dtime = (i_tr - i_rel) / (2 * Vol_rel * F) - 31 * J_O_Calse